Organism: Bacillus subtilis 168
Source: SubtiWiki

Genes in order:
1. dacA (BSU_00100): penicillin-binding protein 5, D-alanyl-D-alanine carboxypeptidase
2. pdxS (BSU_00110): pyridoxal-5-phosphate synthase (synthase domain)
3. pdxT (BSU_00120): pyridoxal-5-phosphate synthase (glutaminase domain)
4. serS (BSU_00130): seryl-tRNA-synthetase

Additional members of the walr bindome: walR

Operon: dacA to serS operon
